Relations of Homo sapiens beta-D-GalNAc-(1->4)-[alpha-Neu5Ac-(2->8)-alpha-Neu5Ac-(2->3)]-beta-D-Gal-(1->4)-beta-D-Glc-(1<->1')-Cer in Recon X, through Pathway Commons
These relations were computed from reaction records, so a cited paper may support only one of the underlying steps.

beta-D-GalNAc-(1->4)-[alpha-Neu5Ac-(2->8)-alpha-Neu5Ac-(2->3)]-beta-D-Gal-(1->4)-beta-D-Glc-(1<->1')-Cer is produced from UDP-N-acetyl-D-galactosamine(2-) [PMID 1601877, 7890749, 11018043, 23746551, 29802621]; alpha-Neu5NAc-(2->8)-alpha-Neu5NAc-(2->3)-beta-D-Gal-(1->4)-beta-D-Glc-(1<->1')-Cer [PMID 1601877, 7890749, 11018043, 23746551, 29802621].
beta-D-GalNAc-(1->4)-[alpha-Neu5Ac-(2->8)-alpha-Neu5Ac-(2->3)]-beta-D-Gal-(1->4)-beta-D-Glc-(1<->1')-Cer is used to produce UDP(3-); beta-D-Gal-(1->3)-beta-D-GalNAc-(1->4)-[alpha-Neu5Ac-(2->8)-alpha-Neu5Ac-(2->3)]-beta-D-Gal-(1->4)-beta-D-Glc-(1<->1')-Cer.
beta-D-GalNAc-(1->4)-[alpha-Neu5Ac-(2->8)-alpha-Neu5Ac-(2->3)]-beta-D-Gal-(1->4)-beta-D-Glc-(1<->1')-Cer reacts with UDP-D-galactose(2-).